UVI 3003
Xenopus tropicalis, Comparative Toxicogenomics Database, MeSH C525131

UVI 3003 results in decreased expression of mRNA:
- PPARA, PPARB, PPARG, RARA, RARB, RARG, RXRA, RXRB, RXRG, THRA, THRB (PMID 27894914)

UVI 3003 results in increased activity of protein:
- PPARG (PMID 27894914)

UVI 3003 results in decreased activity of protein:
- RXRA (PMID 27894914)

Effects on cell and tissue processes:
- UVI 3003 affects embryo development, in Embryonic Structures (PMID 27894914)
- UVI 3003 affects embryo development, in Embryonic Structures, Forehead (PMID 27894914)
- UVI 3003 affects embryo development, in Embryonic Structures, Lens, Crystalline (PMID 27894914)
